Extrinsic and intrinsic pathways of apoptosis
Tocotrienols Modulate a Life or Death Decision in Cancers. Shiau-Ying Tham, et al. Int J Mol Sci. 2019 Jan;20(2):372. PMC6359475, Figure 1

Extrinsic and intrinsic pathways of apoptosis. The extrinsic pathway begins outside of a cell and involves the binding of extracellular death ligands to their respective transmembrane death receptors. The activation of tumor necrosis factor (TNF) receptor superfamily, such as first apoptosis signal (Fas), takes place, leading to activation of caspase-8 (initiator caspase) and recruitment of the Fas-associated protein with death domain (FADD) adapter molecule. It transduces a downstream signaling cascade to the effector caspase (caspase-8), leading to the proteolytic activation of caspase-3. In fact, the extrinsic pathway can cause amplification of cascade via intrinsic mitochondrial pathway whereby caspase-8 cleaves Bid to promote mitochondrial outer membrane permeabilization (MOMP) []. The intrinsic pathway is initiated by internal stimuli, such as genetic damage, growth factor deprivation, hypoxia, oxidative stress, and flux of calcium ions (Ca2+) []. The stimuli then perceive cell death signals via the mitochondrion, which represents the metabolic status of a cell. The MOMP is often regarded as the primary step required for activation of caspases. Proapoptotic and antiapoptotic B-cell lymphoma 2 (Bcl-2) family proteins are involved in regulating the permeability of outer mitochondrial membrane [,]. Upon apoptotic stimulus, MOMP takes place, leading to the release of cytochrome c from the intermembrane space. In the cytoplasm, cytochrome c engages apoptotic protease activating factor 1 (Apaf-1) and eventually leads to the activation of caspase-9 (initiator caspase). Following that, caspase-9 activates executioner caspases, such as caspase-3, -6, and -7, which subsequently cause the downstream biochemical events, leading to apoptosis [].

Possible Homo sapiens genes, matched automatically to the figure's text: FADD, BID, BAX
